Relations of Homo sapiens TLX2 in Comparative Toxicogenomics Database, through Pathway Commons
This database curates links between chemicals and genes. Its gene-to-gene pairs are inferred by rule, often only because both genes are linked to the same chemical, so the cited papers may not show a direct effect.

TLX2 has its expression controlled by LBX2-AS1 [PMID 33656867].
TLX2 is affected by 17beta-estradiol [PMID 15223131]; Resveratrol [PMID 23557933]; aldehyde [PMID 25014914]; all-trans-retinoic acid [PMID 23724009]; amosite asbestos [PMID 29626692]; aristolochic acid A [PMID 33212167]; atrazine [PMID 22378314]; benzo[a]pyrene [PMID 27901495]; bis(2-ethylhexyl) phthalate [PMID 31163220]; bisphenol A [PMID 15223131]; butanal [PMID 26079696]; carbamazepine [PMID 25979313]; crocidolite asbestos [PMID 29626692]; fonofos [PMID 22847954]; parathion [PMID 22847954]; pentanal [PMID 26079696]; propanal [PMID 26079696]; silicon dioxide [PMID 25895662]; terbufos [PMID 22847954]; tris(2-butoxyethyl) phosphate [PMID 29024780]; valproic acid [PMID 23179753, 25979313].